ELC1 (SGD:S000005967)
GO-CAM causal activity model. Organism: Saccharomyces cerevisiae S288C.

Annotated activities:
- ELC1 acts in global genome nucleotide-excision repair [PMID 18817898]
- ELC1 acts in ubiquitin-dependent protein catabolic process [PMID 16705154]
Other statements:
- ELC1 (contributes to ubiquitin-protein transferase activity (part of cellular response to UV; input RAD4)) [PMID 16675952]
- ELC1 (part of Cul3-RING ubiquitin ligase complex) [PMID 16675952]
- ELC1 (part of elongin complex) [PMID 10753924]
- ELC1 (part of nucleotide-excision repair factor 4 complex) [PMID 15226437]